N1a-N2b:*-O3a:O1b-O1b
KEGG reaction class RC00383 (atom-type changes at the reaction centre, the different atoms and the matched atoms)

[Substrate-product pairs]
Nitrite / Hydroxylamine

[Reactions]
Nitrite + H2O <=> Hydroxylamine + Oxygen (R00793)
Hydroxylamine + H2O + 4 Ferricytochrome c <=> Nitrite + 4 Ferrocytochrome c + 5 H+ (R10164)
Hydroxylamine + Oxygen <=> Nitrite + H2O + H+ (R10230)

[Pathways]
Nitrogen metabolism (rn00910)
Metabolic pathways (rn01100)
Microbial metabolism in diverse environments (rn01120)
Nitrogen cycle (rn01310)

[Orthologs]
hydroxylamine dehydrogenase [EC:1.7.2.6] (K10535)
